MNXR181555: alcohol dehydrogenase [NAD(P)+]

Reaction: NADH (MNXM10) + neoabietadienal (MNXM165010) + H(+) (MNXM1) = abieta-7,13-dien-18-ol (MNXM731892) + NAD(+) (MNXM8)
Mass and charge balanced.
Compounds:
- NADH (MNXM10; chebi:57945), C21H27N7O14P2, charge -2, SMILES NC(=O)C1=CN([C@@H]2O[C@H](COP(=O)([O-])OP(=O)([O-])OC[C@H]3O[C@@H](N4C=NC5=C4N=CN=C5N)[C@H](O)[C@@H]3O)[C@@H](O)[C@H]2O)C=CC1
- neoabietadienal (MNXM165010; metacycM:CPD-8711), C20H30O, charge 0, SMILES CC(C)=C1C=C2CCC3[C@](C)(CCC[C@@]3(C)C=O)[C@H]2CC1
- H(+) (MNXM1; mnx:PROTON), H, charge 1, SMILES [H+]
- abieta-7,13-dien-18-ol (MNXM731892; chebi:29510), C20H32O, charge 0, SMILES CC(C)C1=CC2=CC[C@H]3[C@](C)(CO)CCC[C@]3(C)[C@H]2CC1
- NAD(+) (MNXM8; chebi:57540), C21H26N7O14P2, charge -1, SMILES NC(=O)C1=CC=C[N+]([C@@H]2O[C@H](COP(=O)([O-])OP(=O)([O-])OC[C@H]3O[C@@H](N4C=NC5=C4N=CN=C5N)[C@H](O)[C@@H]3O)[C@@H](O)[C@H]2O)=C1
EC numbers: 1.1.1.71 (alcohol dehydrogenase [NAD(P)(+)])

The same reaction in each source database:
- ModelSEED rxn36229 (alcohol dehydrogenase [NAD(P)+]; ALCOHOL-DEHYDROGENASE-NADP+-RXN.c.metaexp.CPD-8691_CPD-8711_NAD_NADH; alcohol dehydrogenase [NAD(P)]; alcohol:NAD(P)+ oxidoreductase; aldehyde reductase (NADPH/NADH); retinal reductase): NAD + Abietol = NADH + H+ + neoabietadienal
